Relations of Homo sapiens (4-hydroxyphenyl)acetaldehyde in Recon X, through Pathway Commons
Pathway Commons derived these pairs by rule from the database's reactions. Any PMIDs belong to those reactions, and may not test the pair.

(4-hydroxyphenyl)acetaldehyde is produced from 4-hydroxyphenylacetate [PMID 3753983]; tyraminium [PMID 8255365, 11336106, 14697899].
(4-hydroxyphenyl)acetaldehyde is used to produce 4-hydroxyphenylacetate [PMID 3753983].